Possible biosynthetic pathway for phospholipids in archaea compared with their bacterial counterpart
Biosynthesis of Ether-Type Polar Lipids in Archaea and Evolutionary Considerations. Yosuke Koga, et al. Microbiol Mol Biol Rev. 2007 Mar;71(1):97-120. PMC1847378, F8

Possible biosynthetic pathway for phospholipids in archaea compared with their bacterial counterpart. Enzymes confirmed by in vitro experiments are as follows: 1, G-1-P dehydrogenase; 2, GGGP synthase; 3, DGGGP synthase; 4, CDP-archaeol synthase; 5, archaetidylserine synthase. Reactions and enzymes 6 to 9 are indicated by in vivo experiments or database searches of the relevant genes. 6, archaetidylserine decarboxylase; 7, archaetidylinositol synthase; 8, archaetidylglycerophosphate synthase; 9, archaetidylglycerophosphate phosphatase. The established enzymes for phospholipid biosynthesis in bacteria are as follows; 1′, G-3-P dehydrogenase; 2′, lysophosphatidic acid synthase; 3′, phosphatidic acid synthase; 4′, CDP-diacylglycerol synthase; 5′, phosphatidylserine synthase; 6′, phosphatidylserine decarboxylase; 7′, phosphatidylinositol synthase; 8′, phosphatidylglycerophosphate synthase; 9′, phosphatidylglycerophosphate phosphatase. P and PP in the structural formula are phosphate and pyrophosphate, respectively.
